MNXR155744: Diacylglycerol acyl transferase

Reaction: Diacylglycerol(plasmodium,C18:0,C18:0) (MNXM1092769) + (9Z)-octadecenoyl-CoA (MNXM1364155) = 1,2-dioctadecanoyl-3-(9Z-octadecenoyl)-sn-glycerol (MNXM1094239) + CoA (MNXM727276)
Not balanced or not checked.
Compounds:
- Diacylglycerol(plasmodium,C18:0,C18:0) (MNXM1092769; biggM:dag_pf_18_0_18_0)
- (9Z)-octadecenoyl-CoA (MNXM1364155; chebi:57387), C39H64N7O17P3S, charge -4, SMILES CCCCCCCC/C=C\CCCCCCCC(=O)SCCNC(=O)CCNC(=O)[C@H](O)C(C)(C)COP(=O)([O-])OP(=O)([O-])OC[C@H]1O[C@@H](N2C=NC3=C2N=CN=C3N)[C@H](O)[C@@H]1OP(=O)([O-])[O-]
- 1,2-dioctadecanoyl-3-(9Z-octadecenoyl)-sn-glycerol (MNXM1094239; biggM:tag_pf_18_0_18_0_18_1)
- CoA (MNXM727276; chebi:57287), C21H32N7O16P3S, charge -4, SMILES CC(C)(COP(=O)([O-])OP(=O)([O-])OC[C@H]1O[C@@H](N2C=NC3=C2N=CN=C3N)[C@H](O)[C@@H]1OP(=O)([O-])[O-])[C@@H](O)C(=O)NCCC(=O)NCCS

The same reaction in each source database:
- BiGG DGATpf_18_0_18_0_ocdcea (Diacylglycerol acyl transferase): Coenzyme A + 1,2-dioctadecanoyl-3-(9Z-octadecenoyl)-sn-glycerol = Octadecenoyl-CoA (n-C18:1CoA) + Diacylglycerol(plasmodium,C18:0,C18:0)
